MNXR182146: nitrate-inducible formate dehydrogenase

Reaction: CO2 (MNXM13) + 2-demethylmenaquinol-8 (MNXM558) = H(+) (MNXM1) + 2-demethylmenaquinone-8 (MNXM2178) + formate (MNXM39)
Mass and charge balanced.
EC numbers: 1.1.5.6 (Transferred entry: 1.17.5.3)

The same reaction in each source database:
- ModelSEED rxn37049 (nitrate-inducible formate dehydrogenase; FDH-N; Fdh-N; FdnGHI; RXN-11237.c.metaexp.CPD-12115_DEMETHYLMENAQUINONE; formate dehydrogenase N; formate dehydrogenase-N; formate:quinone oxidoreductase; nitrate inducible Fdn; nitrate inducible formate dehydrogenase): Formate + H+ + 2-Demethylmenaquinone 8 = CO2 + 2-Demethylmenaquinol 8
